Polypeptide chain elongation in Pseudomonas aeruginosa (strain ATCC 15692 / DSM 22644 / CIP 104116 / JCM 14847 / LMG 12228 / 1C / PRS 101 / PAO1)

Class: Protein biosynthesis

Member: Elongation factor P, gene efp (PA2851), UniProt Q9HZZ2
  Location: Cytoplasm
  Function: Involved in peptide bond synthesis. Stimulates efficient translation and peptide-bond synthesis on native or reconstituted 70S ribosomes in vitro. Probably functions indirectly by altering the affinity of the ribosome for aminoacyl-tRNA, thus increasing their reactivity as acceptors for peptidyl transferase.
  Evidence for the pathway: by sequence model
